vernolate biosynthesis II

Organisms with evidence: Euphorbia lagascae
Source: PlantCyc 17.0

Reaction steps:
1. 1-palmitoyl-2-linoleoyl-phosphatidylcholine + a reduced [NADPH-hemoprotein reductase] + dioxygen => 1-palmitoyl-2-vernoloyl-phosphatidylcholine + an oxidized [NADPH-hemoprotein reductase] + H2O (EC 1.14.14; RXN-11671)
   enzyme: Δ12-linoleate epoxygenase [Euphorbia lagascae], encoded by CYP726A1; evidence: PMID 8267615, 8489257, 11842164. Note: A NADPH-dependent cytochrome P450 was detected in the microsomes prepared from Euphorbia lagascae developing seeds. The enzyme exclusively converted free linoleate to (+)-vernolate. While the first study reported that the enzyme acted on free acid, a different study reported that the enzyme only acts on linoleate bound to phosphatidylcholine. A cDNA encoding the enzyme, CYP726A1, was later isolated from Euphorbia lagascae and heterologously expressed in yeast. Its epoxygenase activity was demonstrated in an in vitro enzyme assay with the labeled substrate sn-1-palmitoyl-sn-2-[1[14C]linoleoyl-phosphatidylcholine. The epoxygenase activity was also demonstrated in an in vivo assay of the transgenic yeast cells when the growth medium was supplied with either linoleate or α-linolenate. CYP726A1 is strongly expressed in developing seeds, which is consistent with the seed-specific occurrence of vernolic acid in Euphorbia lagascae.

Genes (1): CYP726A1

Identifier: PWY-7634
Pathway class: Vernolate Biosynthesis
Linked pathways: a [glycerolipid]-linoleate -> linoleate biosynthesis I (plants)
Expected taxonomic range: Viridiplantae
References: PMID 8267615, 8489257, 11842164, 9572738

Summary:
General Background Vernolate (vernolic acid) is an unusual fatty acid with an 18-carbon chain that contains a cis double bond at position 9 and an epoxy group at positions 12-13. This unusual fatty acid is found in high concentration (from 60 up to 75%) in seed oils of several Asteraceae genera, including Stokesia, Vernonia, and Crepis [PMID 7033990], as well as certain Euphorbiaceae species such as Euphorbia lagascae and Bernardia pulchella. Small amount of vernolate and related epoxy fatty acids are also found in Avena sativa (white oat) [PMID 18707115]. Epoxy fatty acids are valuable products and are widely used as plastisizers. The ability of the epoxy group to crosslink makes vernolate-containing oils useful in adhesives and coating materials such as paint. It can also be used as a precursor of monomeric components of nylon-11 and nylon-12. Several types of enzymes have been reported to catalyze the synthesis of vernolate from linoleate. In Crepis palaestina a fatty acid desaturase-like enzyme is responsible for the epoxidation (see vernolate biosynthesis I) [PMID 9572738]. In the plant Euphorbia lagascae two different enzymes have been described - a peroxygenase that can epoxidize free linoleate to generate vernolate [PMID 8267615, 21784965] (see vernolate biosynthesis III), and a cytochrome P450 enzyme (this pathway). About This Pathway The cytochrome P450 has been reported to act on linoleate bound to phosphatidylcholine [PMID 8489257] as well as on free linoleate [PMID 8267615]. A cDNA encoding the enzyme, CYP726A1, was isolated from Euphorbia lagascae and heterologously expressed in yeast, confirming its proposed activity [PMID 11842164]. Its epoxygenase activity was demonstrated in an in vitro enzyme assay with the labeled substrate sn-1-palmitoyl-sn-2-[1[14C]linoleoyl-phosphatidylcholine. The epoxygenase activity was also demonstrated in an in vivo assay of the transgenic yeast cells when the growth medium was supplied with either linoleate or α-linolenate [PMID 11842164].
